Disease: T-cell immunodeficiency congenital alopecia and nail dystrophy
KEGG disease H01181
Category: Immune system disease

T-cell immunodeficiency congenital alopecia and nail dystrophy (TIDAND) is a severe combined immunodeficiency (SCID) syndrome caused by a mutation in FOXN1 gene encoding a transcription factor selectively expressed in thymic epithelia and skin. SCIDs are disorders of both cell-mediated and humoral immunity, characterized by high susceptibility to develop severe and sometimes fatal infections. TIDAND is the only human SCID caused by an intrinsic abnormality of the epithelial component of the thymus. The disease is always associated with a profound T-cell defect.

[Genes]
FOXN1 (forkhead box N1)

[Classification]
Human diseases in ICD-11 classification > 04 Diseases of the immune system > Primary immunodeficiencies > 4A01  Primary immunodeficiencies due to disorders of adaptive immunity

[Cross-references]
ICD-11: 4A01.1Y
MeSH: C536781
OMIM: 601705

[References]
Amorosi S et al. FOXN1 homozygous mutation associated with anencephaly and severe neural tube defect in human athymic Nude/SCID fetus. Clin Genet 73:380-4 (2008) doi:10.1111/j.1399-0004.2008.00977.x
Adriani M et al. Ancestral founder mutation of the nude (FOXN1) gene in congenital severe combined immunodeficiency associated with alopecia in southern Italy population. Ann Hum Genet 68:265-8 (2004) doi:10.1046/j.1529-8817.2004.00091.x
